MNXR195287: aromatic-L-amino-acid decarboxylase

Reaction: holo-DDC (MNXM1137564) = apo-DDC (MNXM1137565) + pyridoxal 5'-phosphate (MNXM161)
Not balanced or not checked.
Compounds:
- holo-DDC (MNXM1137564; sabiorkM:32405)
- apo-DDC (MNXM1137565; sabiorkM:32406)
- pyridoxal 5'-phosphate (MNXM161; chebi:597326), C8H8NO6P, charge -2, SMILES CC1=C(O)C(C=O)=C(COP(=O)([O-])[O-])C=N1
EC numbers: 4.1.1.28 (aromatic-L-amino-acid decarboxylase)

The same reaction in each source database:
- SABIO-RK 15927: Pyridoxal phosphate + apo-DDC = holo-DDC
